Intracellular signaling pathways of GLP-1R in the pancreatic Beta-cell
Acting on Hormone Receptors with Minimal Side Effect on Cell Proliferation: A Timely Challenge Illustrated with GLP-1R and GPER. Véronique Gigoux, et al. Front Endocrinol (Lausanne). 2013;4:50. PMC3638125, F2

Intracellular signaling pathways of GLP-1R in the pancreatic β-cell. One of the main physiological roles of GLP-1 is to enhance insulin secretion in a glucose-dependent manner. To stimulate insulin secretion and biosynthesis (green), GLP-1R coupled to adenylyl cyclase leading to the activation of cAMP-regulated guanine nucleotide exchange factor II (cAMP-GEFII, also known as Epac2) signaling pathway. GLP-1 plays also a key role in the homeostasis of β-cell mass by inducing β-cell proliferation (blue) and protecting against apoptosis (red). These functions are mediated via the activation of the cAMP/PKA/CREB (cAMP-responsive element binding protein) and the transactivation of the epidermal growth factor receptor (EGF-R) leading to the activation of phosphatidylinositol-3 kinase (PI3K), Protein Kinase Cζ (PKCζ), Akt-protein kinase B, ERK1/2 (Extracellular Regulated Kinase, named also MAPK, Mitogen-Activated Protein Kinase) signaling pathways, and to the up-regulation of the expression of the cell cycle regulator cyclin D1. GLP-1R agonists also improve β-cell function and survival during endoplasmic reticulum stress (purple) by enhancing of ATF-4 translation in a cAMP- and PKA-dependent manner, promoting the up-regulation of the endoplasmic reticulum stress markers CHOP and GADD34 expression and the dephosphorylation of eIF2α. Of note, there is considerable overlap between pathways induced by the GLP-1R activation. Reprinted from Gastroenterology (Baggio and Drucker, ).

Possible Homo sapiens genes, matched automatically to the figure's text: EGFR, ATF4, FOXO1, CCND1
